MNXR116419: RXN-10619.c

Reaction: UDP (MNXM1102128) + 2 H(+) (MNXM1) + triiodothyroacetate ether glucuronide (MNXM22178) = UDP-alpha-D-glucuronate (MNXM1104890) + tiratricol (MNXM731200)
Mass and charge balanced.
EC numbers: 2.4.1.17 (glucuronosyltransferase)

The same reaction in each source database:
- MetaCyc RXN-10619: UDP-alpha-D-glucuronate + 3,3',5-triiodothyroacetate => triiodothyroacetate ether glucuronide + UDP + H+
- ModelSEED rxn20981 (RXN-10619.c): UDPglucuronate + 3,3',5-triiodothyroacetate = UDP + triiodothyroacetate ether glucuronide
- ModelSEED rxn20982 (RXN-10619.v): UDPglucuronate + 3,3',5-triiodothyroacetate = UDP + triiodothyroacetate ether glucuronide
